MNXR182963: UDP-alpha-D-galactose:1,2-diacyl-3-beta-D-galactosyl-sn-glycerol 6-alpha-D-galactosyltransferase

Reaction: UDP (MNXM1102128) + H(+) (MNXM1) + 2,3-Di-O-acyl-1-O-(6-O-alpha-D-galactosyl-beta-D-galactosyl)-D- glycerol (MNXM34411) = UDP-alpha-D-galactose (MNXM1104754) + MGDG (MNXM741363)
Mass and charge balanced.

The same reaction in each source database:
- ModelSEED rxn39462 (UDP-alpha-D-galactose:1,2-diacyl-3-beta-D-galactosyl-sn-glycerol 6-alpha-D-galactosyltransferase): UDP-galactose + MGDG = UDP + 2,3-Di-O-acyl-1-O-(6-O-alpha-D-galactosyl-beta-D-galactosyl)-D- glycerol
